MNXR148900: peptidyl-tRNA:aminoacyl-tRNA N-peptidyltransferase

Reaction: Peptidyl-aminoacyl-tRNA (MNXM727610) + tRNA (MNXM91319) = Aminoacyl-tRNA (MNXM735612) + Peptidyl-tRNA (MNXM741263)
Mass and charge balanced.
EC numbers: 2.3.2.12 (peptidyltransferase)

The same reaction in each source database:
- KEGG R04685 (peptidyl-tRNA:aminoacyl-tRNA N-peptidyltransferase): Aminoacyl-tRNA + Peptidyl-tRNA <=> tRNA + Peptidyl-aminoacyl-tRNA
